Organism: Streptococcus pneumoniae serotype 4 (strain ATCC BAA-334 / TIGR4)

Sub-pathway: GMP from XMP (L-Gln route)
Step 1 of 1: GMP synthase [glutamine-hydrolyzing], gene guaA (SP_1445), UniProt P64297, EC 6.3.5.2
  XMP + L-glutamine + ATP + H2O = GMP + L-glutamate + AMP + diphosphate + 2 H(+) [RHEA:11680]
  Function: Catalyzes the synthesis of GMP from XMP.
  Evidence for the pathway: by sequence model

Pathway: GMP biosynthesis (purine metabolism) in Streptococcus pneumoniae serotype 4 (strain ATCC BAA-334 / TIGR4).
